Pathway figure: Biosynthesis pathway of ginsenoside Rg1
Paper: Ginsenoside Rg1: A Neuroprotective Natural Dammarane‐Type Triterpenoid Saponin With Anti‐Depressive Properties. Dong Han, et al. CNS Neurosci Ther. 2024 Dec;30(12). PMC11621566, F3
Possible Homo sapiens genes, matched automatically to the figure's text: HMGA1, NBEAL2, FDPS, FES, SLC35A2, UGT1A, UGT1A1, UGT1A2P, UGT1A3, UGT1A4, UGT1A5, UGT1A6, UGT1A7, UGT1A8, UGT1A9, UGT1A10, UGT1A11P, UGT1A12P, UGT1A13P, UGT2A1, UGT2A2, UGT2A3, UGT2B4, UGT2B7, UGT2B10, UGT2B11, UGT2B15, UGT2B17, UGT2B24P, UGT2B25P, UGT2B26P, UGT2B27P, UGT2B28, UGT2B29P, UGT3A1, UGT3A2, UGT8, RGL1, RGL2, RGL3, MSX2

Caption: Biosynthesis pathway of ginsenoside Rg1. (A) Biosynthetic pathway of ginsenoside Rg1 in the Panax plant with key catalytic enzymes. (B) Proposed pathway for Rg1 biosynthesis based on the functions of the three UGTs, UGTPg1, UGTPg100, and UGTPg101. DMAPP, dimethylallyl diphosphate; DS, dammarenediol synthase; FPP, farnesyl diphosphate; FPS, farnesyl diphosphate synthase; GPP, geranyl diphosphate; GPS, geranyl diphosphate synthase; HMGR, 3‐hydroxy‐3‐methylglutaryl‐CoA reductase;IPP, isopentenyl diphosphate; SE, squalene epoxidase; SS, squalene synthase; UGT, UDP‐glycosyltransferase; β‐AS, β‐amyrin synthase
